Pathway figure: Schematic depiction of hepatocellular mechanisms of gasdermin D-induced pyroptosis during NASH
Paper: Pyroptosis: An inflammatory link between NAFLD and NASH with potential therapeutic implications. Juliane I. Beier, et al. J Hepatol. 2018 Apr;68(4):643-645. PMC6185810, F1
Possible Homo sapiens genes, matched automatically to the figure's text: CASP10, CASP8, CASP12, CASP7, CASP9, CASP5, CASP6, NFKB1, CASP14, GSDMD, CASP1, CASP2, CASP4, CASP3

Caption: Schematic depiction of hepatocellular mechanisms of gasdermin D-induced pyroptosis during NASH. Caspase-cleaved gasdermin D (GSDMD) acts as a pyroptosis executor directly by causing an increase in proinflammatory cytokines, and indirectly by activating of the NF-κB signaling pathway and subsequent macrophage recruitment. GSDMD also contributes to steatohepatitis via increased lipogenesis and decreased lipolysis. NASH, non-alcoholic steatohepatitis.
